Curated chemical-gene interactions, Comparative Toxicogenomics Database
Organism: Homo sapiens

The compound results in increased phosphorylation of protein:
- AKT1, MAPK1, MAPK3, MAPK8 (PMID 31587482)

The compound results in increased expression of mRNA:
- CDKN1A, GADD45A, NDRG1 (PMID 17937621)
- MIR99A (PMID 31587482)

The compound results in decreased activity of protein:
- GSR, GSTP1, TXNRD1 (PMID 17937621)

The compound results in increased expression of protein:
- GSTP1 (PMID 29667773)

The compound affects the localization of protein:
- JUN (PMID 31587482)

Interactions in context:
- the compound results in increased activity of and results in increased cleavage of CASP3 protein (PMID 33880814)
- verlukast promotes the reaction [the compound results in increased activity of and results in increased cleavage of CASP3 protein] (PMID 33880814)
- NADP affects the reaction [the compound results in decreased activity of GSR protein] (PMID 17937621)
- GSTM1 protein affects the metabolism of the compound (PMID 7826396)
- the compound binds to and results in decreased activity of GSTP1 protein (PMID 15355982)
- GSTP1 protein affects the metabolism of the compound (PMID 15355982, 7826396)
- 6-(7-nitro-2,1,3-benzoxadiazol-4-ylthio)hexanol inhibits the reaction [the compound inhibits the reaction [Hydrogen Peroxide results in increased expression of IL13 mRNA]] (PMID 29667773)
- the compound inhibits the reaction [Hydrogen Peroxide results in increased expression of IL13 mRNA] (PMID 29667773)
- the compound results in increased expression of and results in increased phosphorylation of JUN protein (PMID 31587482)
- Curcumin inhibits the reaction [the compound results in increased expression of and results in increased phosphorylation of JUN protein] (PMID 31587482)
- U 0126 inhibits the reaction [the compound results in increased expression of and results in increased phosphorylation of JUN protein] (PMID 31587482)
- U 0126 inhibits the reaction [the compound results in increased phosphorylation of MAPK1 protein] (PMID 31587482)
- verlukast promotes the reaction [the compound results in increased phosphorylation of MAPK1 protein] (PMID 33880814)
- U 0126 inhibits the reaction [the compound results in increased phosphorylation of MAPK3 protein] (PMID 31587482)
- verlukast promotes the reaction [the compound results in increased phosphorylation of MAPK3 protein] (PMID 33880814)
- pyrazolanthrone inhibits the reaction [the compound results in increased phosphorylation of MAPK8 protein] (PMID 31587482)
- Curcumin inhibits the reaction [the compound results in increased expression of MIR99A mRNA] (PMID 31587482)
- U 0126 inhibits the reaction [the compound results in increased expression of MIR99A mRNA] (PMID 31587482)
- the compound inhibits the reaction [epigallocatechin gallate results in increased expression of MMP7 protein] (PMID 17928719)
- the compound inhibits the reaction [Tretinoin results in increased expression of MMP7 mRNA] (PMID 17928719)
- NADP affects the reaction [the compound results in decreased activity of TXNRD1 protein] (PMID 17937621)

Effects on cell and tissue processes:
- the compound results in increased apoptotic process, in HCT116 Cells (PMID 33880814)
- verlukast promotes the reaction [the compound results in increased apoptotic process], in HCT116 Cells (PMID 33880814)
- the compound promotes the reaction [Temozolomide results in increased cell death], in Skin, Cell Line, Tumor (PMID 19435820)
- the compound results in increased cellular aldehyde metabolic process, in Hep G2 Cells (PMID 28821405)
- the compound results in decreased cellular metabolic process, in HCT116 Cells (PMID 33880814)
- Probenecid promotes the reaction [the compound results in decreased cellular metabolic process], in HCT116 Cells (PMID 33880814)
- verlukast promotes the reaction [the compound results in decreased cellular metabolic process], in HCT116 Cells (PMID 33880814)
- [the compound results in increased glutathione transferase activity] which results in increased glutathione derivative biosynthetic process, in Jurkat Cells (PMID 29667773)
- the compound results in increased glutathione transferase activity, in Jurkat Cells (PMID 29667773)
- 6-(7-nitro-2,1,3-benzoxadiazol-4-ylthio)hexanol inhibits the reaction [the compound inhibits the reaction [Hydrogen Peroxide results in increased positive regulation of protein import into nucleus]], in Jurkat Cells (PMID 29667773)
- 6-(7-nitro-2,1,3-benzoxadiazol-4-ylthio)hexanol inhibits the reaction [the compound inhibits the reaction [[Hydrogen Peroxide results in increased positive regulation of protein import into nucleus] which affects the localization of JUN protein modified form]], in Jurkat Cells (PMID 29667773)
- the compound inhibits the reaction [Hydrogen Peroxide results in increased positive regulation of protein import into nucleus], in Jurkat Cells (PMID 29667773)
- the compound inhibits the reaction [[Hydrogen Peroxide results in increased positive regulation of protein import into nucleus] which affects the localization of JUN protein], in Jurkat Cells (PMID 29667773)
- the compound inhibits the reaction [[Hydrogen Peroxide results in increased positive regulation of protein import into nucleus] which affects the localization of JUN protein modified form], in Jurkat Cells (PMID 29667773)

Compound: benzyl isothiocyanate (MeSH C031403)
